Upadacitinib tartrate (USAN)
KEGG drug D10995

## Properties
Formula: C17H19F3N6O. C4H6O6. 4H2O
Exact mass: 602.2159
Mol weight: 602.5155

## Efficacy
Antirheumatic, Janus kinase (JAK) inhibitor

## Targets
JAK1

## Pathways of the targets
JAK-STAT signaling pathway (hsa04630)

## Metabolism
Enzyme: CYP3A4; CYP2D6

## Interactions
Drug interaction

## Class
Anti-inflammatory
DG01985  Disease modifying anti-rheumatic drug (DMARD)
DG02020  JAK inhibitor
Metabolizing enzyme substrate
DG01644  CYP2D6 substrate
DG01633  CYP3A/CYP3A4 substrate
DG02913  CYP3A4 substrate

## Classification
Anatomical Therapeutic Chemical (ATC) classification > L ANTINEOPLASTIC AND IMMUNOMODULATING AGENTS > L04 IMMUNOSUPPRESSANTS > L04A IMMUNOSUPPRESSANTS > L04AF Janus-associated kinase (JAK) inhibitors > L04AF03 Upadacitinib
Drug groups > Anti-inflammatory > DG01985  Disease modifying anti-rheumatic drug (DMARD) > DG02020  JAK inhibitor > DG02829  Upadacitinib
Drug groups > Metabolizing enzyme substrate > DG01644  CYP2D6 substrate > DG02829  Upadacitinib
Drug groups > Metabolizing enzyme substrate > DG01633  CYP3A/CYP3A4 substrate > DG02913  CYP3A4 substrate > DG02829  Upadacitinib
Target-based classification of drugs > Protein kinases > Non-receptor tyrosine kinases > JAK family > JAK1
Drug metabolizing enzymes and transporters [br08309.html] > Drug metabolizing enzymes

## Comment
Treatment of rheumatoid arthritis and Crohn's disease
ATC code: L04AF03
Chemical structure group: DG02829
Product (DG02829): D10994<US> D11048<JP>

## Cross-references
CAS: 1607431-21-9
PubChem: 342581835
